# C5a-C5a:*-*:N1y+O5a+R-N1y+O5a+R; N1y-N1y:*-*:C1x+C1y+C5a-C1x+C1y+C5a
KEGG reaction class RC01113 (atom-type changes at the reaction centre, the different atoms and the matched atoms)

Substrate-product pairs
Peptidylproline (omega=0) / Peptidylproline (omega=180)

Reactions
Peptidylproline (omega=180) <=> Peptidylproline (omega=0) (R04273)
